Compound: Chondroitin sulfate
KEGG compound C00607

Properties
- Formula: (C14H18NO11R3)n

Pathways
- Virion - Flavivirus and Alphavirus (map03264)
- Virion - Orthopoxvirus (map03268)
- Proteoglycans in cancer (map05205)
- Fluid shear stress and atherosclerosis (map05418)

Classification
- Anatomical Therapeutic Chemical (ATC) classification > M MUSCULO-SKELETAL SYSTEM > M01 ANTIINFLAMMATORY AND ANTIRHEUMATIC PRODUCTS > M01A ANTIINFLAMMATORY AND ANTIRHEUMATIC PRODUCTS, NON-STEROIDS > M01AX Other antiinflammatory and antirheumatic agents, non-steroids > M01AX25 Chondroitin sulfate

Comment
- Generic compound
- R = SO3- or H
- Chondroitin sulfate A
- Chondroitin sulfate B
- Chondroitin sulfate C
- Chondroitin sulfate D
- Chondroitin sulfate E
- ATC code: M01AX25
- Drug group: DG00762

Cross-references
- CAS: 9007-28-7
- PubChem: 3882
- ChEBI: 37397
